Tom1l1 (MGI:MGI:1919193)
GO-CAM causal activity model. Organism: Mus musculus.

Annotated activities:
- Tom1l1 acts causally upstream of or within cell surface receptor protein tyrosine kinase signaling pathway [author statement supported by traceable reference: PMID 11711534]
- Tom1l1 has protein binding; input Grb2 [physical interaction: PMID 11711534]
- Tom1l1 has protein binding; input Fyn [physical interaction: PMID 11711534]
- Tom1l1 has protein kinase activator activity [direct assay: PMID 11711534]